Class: enzyme

Ligands:
1. compound 45 [PMID: 8709105] (activator, activation; pIC50 7.7; bovine; PMID 8709105)
2. ST034307 (inhibitor, inhibition, selective; pIC50 5.6; human; PMID 28223412)

Rank order of potency: calmodulin, PKC-evoked phosphorylation|Gαi, Gαo, Gβγ (Human)

Target: adenylyl cyclase 1
Family: Adenylyl cyclases (ACs)
Genes: human ADCY1; mouse Adcy1; rat Adcy1